ModelSEED biochemistry: EC 3.1.16

2 reactions.

rxn17802 | spleen phosphodiesterase | H2O <=> 3-Prime-Ribonucleoside-Monophosphates | EC 3.1.16.1; MetaCyc 3.1.16.1-RXN; also called 3'-exonuclease; 3'-nucleotide phosphodiesterase; phosphodiesterase II; spleen exonuclease; not balanced as written (MI:C:5/H:6/O:6/P:1/R:1|CI:-2)
rxn42718 | unnamed reaction | H2O <=> 3-Prime-Nucleoside-Monophosphates | EC 3.1.16.1; MetaCyc 3.1.16.1-RXN; not balanced as written (MI:C:5/H:5/O:5/P:1/R:2|CI:-2)